Tetrahydrofolate interconversion in Bartonella bacilliformis (strain ATCC 35685 / KC583 / Herrer 020/F12,63)

Class: One-carbon metabolism

Member: Bifunctional protein FolD, gene folD (BARBAKC583_0297), UniProt A1URL6, EC 1.5.1.5, 3.5.4.9
  (6R)-5,10-methylene-5,6,7,8-tetrahydrofolate + NADP(+) = (6R)-5,10-methenyltetrahydrofolate + NADPH [RHEA:22812]
  (6R)-5,10-methenyltetrahydrofolate + H2O = (6R)-10-formyltetrahydrofolate + H(+) [RHEA:23700]
  Function: Catalyzes the oxidation of 5,10-methylenetetrahydrofolate to 5,10-methenyltetrahydrofolate and then the hydrolysis of 5,10-methenyltetrahydrofolate to 10-formyltetrahydrofolate.
  Evidence for the pathway: by sequence model
Member: Serine hydroxymethyltransferase, gene glyA (BARBAKC583_0629), UniProt A1USI0, EC 2.1.2.1
  (6R)-5,10-methylene-5,6,7,8-tetrahydrofolate + glycine + H2O = (6S)-5,6,7,8-tetrahydrofolate + L-serine [RHEA:15481]
  Cofactors: pyridoxal 5'-phosphate
  Location: Cytoplasm
  Evidence for the pathway: by sequence model
